HTR1D  homodimer complex (5-hydroxytryptamine receptor 1D, HTR1D, UniProt P28221)

Organism: Homo sapiens

Function:
This is one of the several different receptors for 5- hydroxytryptamine (serotonin), a biogenic hormone that functions as a neurotransmitter, a hormone, and a mitogen. The activity of this receptor is mediated by G proteins that inhibit adenylate cyclase activity